Relations of Homo sapiens GPRC5A in Comparative Toxicogenomics Database, through Pathway Commons
This database curates links between chemicals and genes. Its gene-to-gene pairs are inferred by rule, often only because both genes are linked to the same chemical, so the cited papers may not show a direct effect.

GPRC5A has its expression controlled by EGF [PMID 24758408]; NOG [PMID 27188386]; PPARA [PMID 19710929]; TGFB1 [PMID 30165855].
GPRC5A is affected by 17alpha-ethynylestradiol [PMID 18936297, 20170705, 26865667]; 17beta-estradiol [PMID 14699072, 16474171, 20106945, 20660070, 24758408, 30165855]; 2,2',4,4'-Tetrabromodiphenyl ether [PMID 19095052]; 4-hydroxyphenyl retinamide [PMID 15958647, 28973697]; 5-aza-2'-deoxycytidine [PMID 21095227]; Enterolactone [PMID 19167446]; Heliotrine [PMID 26100227]; Lactic Acid [PMID 30851411]; O-methyleugenol [PMID 32234424]; Resveratrol [PMID 19167446, 23557933]; S-(1,2-dichlorovinyl)-L-cysteine [PMID 33725128, 35811015]; Salinomycin [PMID 19682730]; Senkirkine [PMID 26100227]; Silver [PMID 27131904, 28959546]; aflatoxin B1 [PMID 32234424]; all-trans-retinoic acid [PMID 16249480, 20488242, 21934132, 23830798]; benzo[a]pyrene [PMID 27901495, 32234424, 32417428]; benzo[a]pyrene diol epoxide I [PMID 19150397]; bicalutamide [PMID 15638997]; bis(2-chloroethyl) sulfide [PMID 25102026]; bis(2-ethylhexyl) phthalate [PMID 31163220]; bisphenol A [PMID 16474171, 20170705, 25181051, 34947998]; butan-1-ol [PMID 29432896]; butanal [PMID 26079696]; cadmium sulfate [PMID 12064557, 14676411].
GPRC5A is affected by cobalt dichloride [PMID 19376846]; copper(II) sulfate [PMID 19549813]; coumestrol [PMID 19167446]; cyclosporin A [PMID 20106945, 21632981, 22147139, 25562108, 27989131]; cylindrospermopsin [PMID 24921660]; diethylstilbestrol [PMID 36621641]; dorsomorphin [PMID 27188386]; entinostat [PMID 27188386]; genistein [PMID 16474171, 26865667]; hydrogen peroxide [PMID 20044591, 32949572]; hydroquinone [PMID 31256213]; ivermectin [PMID 32959892]; lipopolysaccharide [PMID 35811015]; menadione [PMID 20044591]; mercury dibromide [PMID 26272509, 27188386]; methotrexate [PMID 17379860]; mono(2-ethylhexyl) phthalate [PMID 36695872]; paracetamol [PMID 21420995]; phenylmercury acetate [PMID 26272509, 27188386]; pirinixic acid [PMID 19710929]; polychlorobiphenyl [PMID 16474171]; progesterone [PMID 20660070]; propanal [PMID 26079696]; pyrrolizidine alkaloid [PMID 26100227]; quercetin [PMID 21632981].
GPRC5A is affected by senecionine [PMID 26100227]; silicon dioxide [PMID 25895662]; sodium arsenite [PMID 28595984, 34032870, 37682722]; sulforaphane [PMID 31838189]; sunitinib [PMID 31533062]; testosterone [PMID 33359661]; tetrathiomolybdate(2-) [PMID 37290678]; tris(2-butoxyethyl) phosphate [PMID 29024780]; valproic acid [PMID 23179753, 29154799]; zoledronic acid [PMID 24714768].